Curated chemical-gene interactions, Comparative Toxicogenomics Database
Organism: Salmo salar

The compound results in increased activity of protein:
- MAP2K6, MKK6A (PMID 18754769)

Interactions in context:
- the compound promotes the reaction [MAP2K6 protein results in increased phosphorylation of and results in increased activity of P38A protein] (PMID 18754769)
- the compound promotes the reaction [MKK6A protein results in increased phosphorylation of and results in increased activity of P38A protein] (PMID 18754769)
- the compound results in increased phosphorylation of and results in increased activity of P38A protein (PMID 18754769)

Effects on cell and tissue processes:
- the compound affects regulation of MAPK cascade, in Cell Line (PMID 18754769)
- the compound promotes the reaction [MAP2K6 protein affects regulation of MAPK cascade], in Embryonic Structures, Cell Line (PMID 18754769)
- the compound promotes the reaction [MKK6A protein affects regulation of MAPK cascade], in Embryonic Structures, Cell Line (PMID 18754769)

Compound: Sorbitol (MeSH D013012)
